Relations of Homo sapiens PTRHD1 in Comparative Toxicogenomics Database, through Pathway Commons

PTRHD1 is affected by aflatoxin B1 [PMID 27153756]; all-trans-retinoic acid [PMID 33167477]; atrazine [PMID 22378314]; diuron [PMID 35967413]; ivermectin [PMID 32959892]; valproic acid [PMID 23179753, 25979313, 27188386, 29154799].